ZNF616
Organism: Homo sapiens
Identifier: Q08AN1
Protein name: Zinc finger protein 616

Regulation collected from pathway and interaction resources:
- Transcription factors without a cited paper, each regulates transcription of ZNF616: E2F1 [PAZAR, RegNetwork, TRED, DoRothEA confidence A]

Intercellular roles and location: intracellular